The Proline-rich Receptor (PrR) Family (TC 8.A.202)

Transporter Classification Database family. Class 8: Accessory Factors Involved in Transport; subclass 8.A: Auxiliary transport proteins.

The Proline-rich Receptor (PrR) Family The proline-rich protein 7/transmembrane adapter protein 3 (Prr7) down-regulation in dendrites of rat hippocampal neurons is necessary for homeostatic synaptic depression (HSD) in excitatory neuronsinduced by chronic increase in network activity resulting from a blockade of inhibitory synaptic transmission by picrotoxin (PTX) (Inouye et al. 2022). The small regulatory RNAs, miR-329-3p and miR-495-3p inhibit Prr7 mRNA translation and are required for HSD. Prr7 knockdown reduces expression of the synaptic scaffolding protein SPAR, which is rescued by pharmacological inhibition of CDK5, indicating a role of the Prr7 protein in the maintenance of excitatory synapses via protection of SPAR from degradation. Thus, a novel HSD mechanism is revealed in which chronic activity leads to miR-329- and miR-495-mediated Prr7 reduction, upstream of the CDK5-SPAR pathway.